MNXR121933: RXN-7303.c

Reaction: D-myo-inositol (2,3,4) trisphosphate (MNXM11290) + phosphate (MNXM9) = D-myo-inositol (1,2,3,4) tetrakisphosphate (MNXM8502) + H2O (WATER)
Mass and charge balanced.
Compounds:
- D-myo-inositol (2,3,4) trisphosphate (MNXM11290; metacycM:CPD-6782), C6H9O15P3, charge -6, SMILES O=P([O-])([O-])O[C@@H]1[C@@H](OP(=O)([O-])[O-])[C@H](O)[C@@H](O)[C@H](O)[C@@H]1OP(=O)([O-])[O-]
- phosphate (MNXM9; chebi:43474), HO4P, charge -2, SMILES [H]OP(=O)([O-])[O-]
- D-myo-inositol (1,2,3,4) tetrakisphosphate (MNXM8502; metacycM:CPD-6781), C6H8O18P4, charge -8, SMILES O=P([O-])([O-])O[C@@H]1[C@H](OP(=O)([O-])[O-])[C@@H](OP(=O)([O-])[O-])[C@H](O)[C@@H](O)[C@@H]1OP(=O)([O-])[O-]
- H2O (WATER; mnx:WATER), H2O, charge 0, SMILES [H]O[H]
EC numbers: 3.1.3.62 (multiple inositol-polyphosphate phosphatase)

The same reaction in each source database:
- MetaCyc RXN-7303: D-myo-inositol (1,2,3,4) tetrakisphosphate + H2O => D-myo-inositol (2,3,4) trisphosphate + phosphate
- ModelSEED rxn24281 (RXN-7303.c): H2O + 1D-myo-inositol (1,2,3,4) tetrakisphosphate = Phosphate + 1D-myo-inositol (2,3,4) trisphosphate
- ModelSEED rxn30901 (RXN-7303; reac_927): H2O + 1D-myo-inositol (1,2,3,4) tetrakisphosphate = Phosphate + 1D-myo-inositol (2,3,4) trisphosphate
